ECT1 (Ethanolamine-phosphate cytidylyltransferase, P33412), Saccharomyces cerevisiae S288c
============================================================

Lipid metabolism enzyme curated in SwissLipids (SLP:000000067). Curated reactions: 1.

- phosphoethanolamine + H+ + CTP => diphosphate + CDP-ethanolamine [RHEA:24593]